Acot3 (Acyl-coenzyme A thioesterase 3, Q9QYR7), Mus musculus
============================================================

Lipid metabolism enzyme curated in SwissLipids (SLP:000000530). Curated reactions: 13.

- hexadecanoyl-CoA + H2O => CoA + hexadecanoate + H+ [RHEA:16646]
- H2O + decanoyl-CoA => decanoate + H+ + CoA [RHEA:40060]
- H2O + dodecanoyl-CoA => CoA + H+ + dodecanoate [RHEA:30136]
- tetradecanoyl-CoA + H2O => CoA + H+ + tetradecanoate [RHEA:40120]
- H2O + octadecanoyl-CoA => CoA + octadecanoate + H+ [RHEA:30140]
- eicosanoyl-CoA + H2O => CoA + H+ + eicosanoate [RHEA:40148]
- (9Z)-octadecenoyl-CoA + H2O => H+ + (9Z)-octadecenoate + CoA [RHEA:40140]
- (9Z,12Z)-octadecadienoyl-CoA + H2O => CoA + H+ + (9Z,12Z)-octadecadienoate [RHEA:40144]
- (5Z,8Z,11Z,14Z)-eicosatetraenoyl-CoA + H2O => CoA + (5Z,8Z,11Z,14Z)-eicosatetraenoate + H+ [RHEA:40152]
- H2O + tetracosanoyl-CoA => H+ + CoA + tetracosanoate [RHEA:40788]
- hexacosanoyl-CoA + H2O => H+ + CoA + hexacosanoate [RHEA:40792]
- H2O + docosanoyl-CoA => CoA + H+ + docosanoate [RHEA:40784]
- H2O + (9Z)-hexadecenoyl-CoA => CoA + (9Z)-hexadecenoate + H+ [RHEA:40132]